EC 1.5.1.3: dihydrofolate reductase (BRENDA) (part 24 of 34)
Reaction: 5,6,7,8-tetrahydrofolate + NADP+ = 7,8-dihydrofolate + NADPH + H+

Expression:
- decreased mRNA expression after treatment with sodium butyrate or suberoylanilide hydroxamic acid (down-regulated); Homo sapiens [Leclerc 2010]
- down-regulated (3-O-(3,4,5-trimethoxybenzoyl)-(-)-epicatechin efficiently downregulates melanoma DHFR expression); Homo sapiens [Sanchez-del-Campo 2009]

Localisation:
- cell nucleus; Homo sapiens [Leclerc 2010]
- cytoplasm; Babesia gibsoni, Homo sapiens, Mus musculus, Rattus norvegicus, Arabidopsis thaliana [Aboge 2008, Hughes 2015, Corral 2018]
- mitochondrion; Homo sapiens, Arabidopsis thaliana [Hughes 2015, Corral 2018]
- mitochondrion (the source of mitochondrial DHFR activity is parental DHFR in mouse); Mus musculus [Hughes 2015]
- mitochondrion (the source of mitochondrial DHFR activity is parental DHFR in rat); Rattus norvegicus [Hughes 2015]
- nucleus (wild-type and recombinant viral enzyme in transfected cells); Human gammaherpesvirus 8 [Cinquina 2000]
- soluble; Drosophila melanogaster, Homo sapiens, Gallus gallus [Rancourt 1990, Jarabak 1971, Mell 1968, Walker 2000]
- soluble (at low levels in the cytosol); Heliothis virescens [Walker 2000]
- soluble (recombinant enzyme expressed in Escherichia coli); Pneumocystis carinii [Delves 1993]
- soluble (recombinant enzyme from Escherichia coli); Cricetulus griseus [Fan 1997]

Source tissue:
- derived from rat lung; Pneumocystis carinii [Delves 1993]
- 4T1 cell (enzyme activity is highly increased in the cancer cell line); Mus musculus [Hughes 2015]
- blood; Homo sapiens [Stanislawska-Sachadyn 2008]
- brain; Bombyx mori [Wang 2012]
- brain (highest level of enzyme present in ova and brain); Danio rerio [Kao 2008]
- CCRF-CEM cell; Homo sapiens [McGuire 2009, Leclerc 2010]
- cell culture (evaluation of cytotoxicity of compounds 2,4-diamino-5-propyl-6-arylthio-7H-pyrrolo[2,3-d]pyrimidine and 2,4-diamino-5-isopropyl-6-arylthio-7H-pyrrolo[2,3-d]pyrimidine against 17 different tumor cell lines. GI values of compound 2,4-diamino-5-propyl-6-arylthio-7H-pyrrolo[2,3-d]pyrimidine are below 100 nM); Homo sapiens [Gangjee 2008a]
- cervical epithelium (cervical tissue biopsies, including cervical intraepithelial neoplasia 1, cervical intraepithelial neoplasia 2, cervical intraepithelial neoplasia 3); Homo sapiens [Guijon 2007]
- corpus allatum; Bombyx mori [Wang 2012]
- embryo; Danio rerio [Sun 2011]
- embryo (abundant expression at early stage, with an abrupt decrease after 3 days postfertilization); Danio rerio [Kao 2008]
- embryo (knock-down of dihydrofolate reductase or heart and neural crest derivatives expressed transcript HAND2 in fertilized eggs causes cardiac malformation. Expression of HAND2 is reduced in dihydrofolate reductase knock-down embryos. Microinjection of HAND2 mRNA into fertilized eggs can induce HAND2 overexpression which rescues the cardiac malformation phenotypes of dihydrofolate knock-down embryos); Danio rerio [Sun 2007]
- fat body; Bombyx mori [Wang 2012]
- fibroblast (cultured 3T6 mouse embryo fibroblasts); Mus musculus [Haber 1981]
- heart (knock-down of dihydrofolate reductase or heart and neural crest derivatives expressed transcript HAND2 in fertilized eggs causes cardiac malformation); Danio rerio [Sun 2007]
- HeLa cell; Homo sapiens [Gauldie 1973, Delcamp 1983]
- HeLa cell (HeLa cells/BU-25, normal and methotrexate-resistant variant, methotrexate variant of VA2-B cell line); Homo sapiens [Morandi 1981]
- intestine; Mus musculus [Baker 1969]
- kidney; Cricetulus sp., Rattus norvegicus [Huennekens 1976, Haenggi 1974, Nakamura 1972, Seujange 2008, Hughes 2015]
- L-1210 cell; Mus musculus [Baker 1969, Chello 1972, Gauldie 1972, Fan 1980, Gupta 1977b]
- larva; Heliothis virescens [Walker 2000]
- leaf (DHFR-TS1 is alternatively spliced in mature leaves); Arabidopsis thaliana [Corral 2018]
- liver; Gallus gallus, Bos taurus, Sus scrofa, Mus musculus, Rattus norvegicus, Pigeon, Toxoplasma gondii, Mycobacterium avium, Homo sapiens [Freisheim 1984, Baker 1969, Then 1979, Kaufman 1974, Huennekens 1976, Stanley 1971, Mell 1968, Kumar 1980, Peterson 1975, Baumann 1975, Smith 1979b, Kaufman 1966, Kaufman 1976, Navarro-Peran 2005, Al-Rashood 2006, Gangjee 2008a, Bag 2010, Gangjee 2010, Hughes 2015]
- LLC-WRC 256 cell (tumor cell line); Rattus norvegicus [Baker 1969, Johnson 1982]
- lung (source of Pneumocystis carnii); Rattus norvegicus [Delves 1993]
- malpighian tubule; Bombyx mori [Wang 2012]
- melanoma cell (DHFR is overexpressed in melanoma cells); Homo sapiens [Sanchez-del-Campo 2009]
- midgut; Bombyx mori [Wang 2012]
- NALM-6 cell; Homo sapiens [Leclerc 2010]
- NCI-H460 cell; Homo sapiens [Izbicka 2009]
- NRK cell; Rattus norvegicus [Hughes 2015]
- ovary; Cricetulus griseus [Gupta 1977a]
- ovum (highest level of enzyme present in ova and brain); Danio rerio [Kao 2008]
- placenta; Homo sapiens [Jarabak 1971]
- seed; Arabidopsis thaliana [Corral 2018]
- seedling; Glycine max, Pisum sativum [Ratnam 1987, Reddy 1976, Cella 1993]
- serum; Homo sapiens [Stanislawska-Sachadyn 2008]
- silk gland; Bombyx mori [Wang 2012]
- SK-MEL-28 cell (DHFR is overexpressed in SkMel-28 melanoma cells); Homo sapiens [Sanchez-del-Campo 2009]
- skin; Rattus norvegicus [Kaufman 1974]
- spleen; Mus musculus [Baker 1969]
- testis; Bombyx mori [Wang 2012]
- thymus; Sus scrofa [Huennekens 1976]
- trachea; Bombyx mori [Wang 2012]
- Walker carcinoma 256 cell; Rattus norvegicus [Johnson 1982]
- WIL-2 cell; Homo sapiens [Morandi 1981]
- WIL-2 cell (WIL2 lymphoblastoid cells); Homo sapiens [Delcamp 1983]

Post-translational modification:
- for equilibrium and kinetic folding mechanism, a continuous adenosine-binding domain is required for a stable thermal intermediate and a continuous discontinuous loop domain is required for a stable urea intermediate; Escherichia coli [Svensson 2006]

Variants:
- 19-base pair deletion polymorphism is not associated with overall breast cancer risk; Homo sapiens [Xu 2007]
- C-terminal-truncated mutant with lower activity; Human gammaherpesvirus 8 [Cinquina 2000]
- DHFR activity in lysates of Escherichia coli expressing Tsf-TbDHFR-TS is about 6fold more active than those expressing His6-TbDHFR-TS. In addition, thymidylate synthase activity, which has proved elusive with the His6-protein, is detectable. Stabilization of the TS activity with dUMP, without affect on DHFR stability. No stabilisation observed with CH2THF and other pyrimidine nucleotides, including the uracil-containing ribonucleotides and deoxyribonucleotides, and the thymidine-containing deoxyribonucleotides, overview; Trypanosoma brucei [Gibson 2016]
- DHFRLS in wild black rat has an intact open reading frame due to a 2 bp deletion compared to the brown rat or the Brown Norway rat; Rattus norvegicus [Hughes 2015]
- a C-terminal His-tag does not affect the catalytic properties of the enzyme, but results in loss of the thermal stability and of the alkali-stable phenotype; Halalkalibacterium halodurans [Redecke 2007]
- a helix deletion reduces the DHFR catalytic efficiency by 30fold; Toxoplasma gondii [Sharma 2013]
- alkaliphilic properties of enzyme are diminished upon addition of a N-terminal His-tag; Halalkalibacterium halodurans [Redecke 2007]
- analysis of intronic 19-bp deletion polymorphism and two polymorphisms within the 3' untranslated region as candidates for risk of neural tube defect. The 829C>T polymorphism is not found to be variable within the Irish population. The 19-bp intron deletion and the 721A>T polymorphisms are found to be in linkage disequilibrium. The 19-bp intron deletion allele shows a significant protective effect in mothers of neural tube defect cases when present in one or two copies; Homo sapiens [Parle-McDermott 2007]
- analysis of polymorphisms among 129 isolates from different geographical areas in India. A gradual increase in the frequency of mutant genotypes is observed from north to south, while isolates from the Car-Nicobar islands show only mutant genotypes; Plasmodium vivax [Prajapati 2007]
- characterization of ten methotrexate-resistant mutants with different amino acid combinations at residues F31, F34, and Q35. Higher resistance roughly correlates with a greater number of mutations, and an inverse correlation is observed between resistance and catalytic efficiency. Methotrexate-resistant dihydrofolate reductase can protect eucaryotic cells from methotrexate toxicity after transfection into dihydrofolate reductase knock-out cells; Homo sapiens [Volpato 2007]
- competitive hydrogen to deuterium and hydrogen to tritium kinetic isotope effects (KIEs) on the second-order rate constant (kcat/Km) are measured for wild-type and mutant ecDHFR variants to assess the intrinsic KIE on the catalyzed hydride transfer; Escherichia coli [Liu 2014]
- construction of 19 mutants of residue W48. All mutants show very low specific activites; Plasmodium falciparum [Kamchonwongpaisan 2007]
- construction of a mutant isoform that carries the K32M mutation in gene copies 1 and 3 and the Q67H mutation in gene copies 2 and 4 of the tetrameric enzyme. Mutation Q67H can mostly compensate for mutation K32M. In a multimutant that combines the K32M mutation in gene copies 1 and 3 with the Q67H mutation in all gene copies, dihydrolflate is inhibitory, while NADPH is not. A mutant containing only the Q67H substitution in all four gene copies is severely inhibited by both NADPH and substrate; Escherichia coli [Feng 2008]
- construction of hdrAgene, hdrB gene and double deletion mutants; Haloferax volcanii [Ortenberg 2000]
- construction of mutants based on mutant M1A/M16N/M20L/M42Y/C85A/M92F/C152S, i.e. ANLYF. Linear ANLYF-Gn is ANLYF with the N- and C-terminal extensions of Ala-(Gly)n-3 and -(Gly)2-Cys-Ala residues, respectively, with n=6-8, and circular ANLYF-Gn is ANLYF with the C and N termini cross-linked by the linker of the -Gly-Gly-Ala-(Gly)n-3 sequence, n=6-8; Escherichia coli [Takahashi 2007]
- deletion mutant lacking residues 2-5 of N-terminal tail compared to an analogous deletion of residues 2-22 of the N-terminal tail and construction of a mutant in the crossover helix that interacts with the dihydrofolate reductase active site by substitution of its five residues with alanines to form the Ala-FACE helix mutant. Mutations to the linker region within the bifunctional thymidylate synthase-dihydrofolate reductase affect neither catalytic rate nor domain-domain communication. Deletion of the N-terminal tail, although in a location remote from the active site, decreases the dihydrofolate reductase single rate and the bifunctional thymidylate synthase-dihydrofolate reductase rate by a factor of 2. The 2-fold activation of the dihydrofolate reductase rate by thymidylate synthase ligands remains intact, although even the activated N-terminal mutant has just half the dihydrolfolate reductase activity of the wild-type enzyme. However, the reciprocal communication between thymidlyate synthase active site and dihydrolfolate reductase ligands is impaired in N-terminal mutants; Plasmodium falciparum [Dasgupta 2008]
- double-labeling of enzyme with fluorescent quencher QSY35, at amino acid 17, and fluorescent probe Alexa555,at amino acid 35, by introducing Cys residues at these sites. Labeled enzyme retains full catalytic activity, analysis of first order rate constants for the stopped-flow fluorescent change of forward and reverse reaction; Escherichia coli [Antikainen 2005]
- growth of a single knock-out line of bifunctional dihydrofolate reductase-thymidylate synthase is identical to wild-type cells. Double knock-out cells have an absolute requirement for thymidine. Removal of thymidine from the medium triggers growth arrest in S phase, associated with gross morphological changes, followed by cell death after 60 h. Double knock-out lines are unable to infect mice, whereas the virulence of single knock-out lines is similar to wild-type. Double knock-out trypanosomes show reduced sensitivity to trimetrexate or raltitrexed. Pteridine reductase is not able to compensate for loss of dihydrofolate activity; Trypanosoma brucei [Sienkiewicz 2008]
- heteroduplex tracking assay to detect dihydrofolate redctase L164-mutations in variants representing 1% of the parasites in an individual host; Plasmodium falciparum [Juliano 2008]
- incorporation of an alkyne-bearing non-natural amino acid, p-ethynylphenylalanine, into murine dihydrofolate reductase (mDHFR) at Val43, in high cell density cultivation of Escherichia coli, and performance of Cu(I)-catalyzed azide-alkyne cycloaddition (CuAAC) conjugation with fluorescent azide dyes to evaluate enzyme compatibility with various CuAAC conditions comprising combination of commercially available Cu(I)-chelating ligands and reductants. The condensed culture improves the protein yield 19fold based on the same amount of non-natural amino acid. Enzyme incubation under optimized reaction condition does not lead to any activity loss but allows a fast and high-yield bioconjugation. Using the established conditions, a biotin-azide spacer is efficiently conjugated to enzyme mDHFR with retained activity leading to the site-specific immobilization of the biotin-conjugated mDHFR on a streptavidin-coated plate. Method evaluation, overview; Mus musculus [Lim 2014]
- knock-down of dihydrofolate reductase or heart and neural crest derivatives expressed transcript HAND2 in fertilized eggs causes cardiac malformation. Expression of HAND2 is reduced in dihydrofolate reductase knock-down embryos. Microinjection of HAND2 mRNA into fertilized eggs can induce HAND2 overexpression which rescues the cardiac malformation phenotypes of dihydrofolate knock-down embryos; Danio rerio [Sun 2007]
- knockout mutant dhfr-ts-; Leishmania major [Nare 1997]
- overview about spontaneously occuring mutants and possible mutagenesis studies; Bacteria [Kraut 1987]
- permutations in the N- and C-terminal domain show that for equilibrium and kinetic folding mechanism, a continuous adenosine-binding domain is required for a stable thermal intermediate and a continuous discontinuous loop domain is required for a stable urea intermediate; Escherichia coli [Svensson 2006]
- preparation of a dimeric variant (Xet-3) of dihydrofolate reductase from Escherichia coli by introducing residues located at the Thermotoga maritima dihydrofolate reductase (TmDHFR) dimer interface increases the melting temperature to about 60°C, approximately 9°C higher than that measured for the Escherichia coli enzyme. The steady-state and pre-steady-state rate constants measured for Xet-3 were similar to those of dimeric TmDHFR but significantly lower than those of the parent dihydrofolate reductase from Escherichia coli; Escherichia coli [Guo 2013]
- pyrimethamine-resistant quadruple mutant 51I/59R/108N/213A, kcat value 0.68 per s, Km value for dihydrofolate, 0.0102 mM, Km value for NADPH, 0.0309 mM; Plasmodium falciparum [Sandefur 2007]
- replacement of an integral alpha-helical segment of Escherichia coli DHFR with segments from a number of different organisms (Listeria grayi, Haemophilus influenzae, Streptococcus dysgalactiae, Saccharomyces cerevisiae, Plasmodium falciparum, Homo sapiens). The parameters most sensitive to helical replacement are KM and Ki. The rank orders of KM, Ki, change of Tm, and protein stability against unfolding to the molten-globule state are significantly correlated with helical content; Escherichia coli [Rodrigues 2019]
- selection of cell line with altered enzyme due to decreased methotrexate-sensitivity; Mus musculus [Haber 1981]
- sequence analysis of enzyme isolated from strains in different regions of India. Prevalence of double enzyme mutants and some with triple mutants in isolates from mainland, presence of qudruple mutants in isolates from Car Nicobar Island. Association between the degree of malaria transmission and the number of enzyme mutations; Plasmodium falciparum [Ahmed 2006]
- streamlined, 2-tier selection and screening protocol to rapidly identify enzyme variants by saturation mutagenesis of active-site residues 7, 15, 24, 70, and 115, each known or suspected to affect ligand binding, The five libraries are selected for conservation of native-like activity and for resistance against methotrexate; Homo sapiens [Fossati 2008]
- study on Plasmodium falciparum isolates from 118 children in Cote d'Ivoire. 39.5% are highly resistant to pyrimethamine, with IC50 values above 2000 nM. 39% of the isolates have mutant dihydrofolate reductase and 94% mutant dihydropteroate synthetase genes, and mutant dihydrofolate reductase is associated with resistance to pyrimethamine in vivo and in vitro; Plasmodium falciparum [Djaman 2007]
- study on the association of polymorphisms in dihydrofolate reductase gene and treatment response in children with acute lymphoblastic leukemia. Lower event-free survival is associated with homozygosity for the allele A-317 and C-1610, and with the haplotype *1, and mRNA analysis shows higher dihydrofolate reductase levels for haplotype *1 carriers; Homo sapiens [Dulucq 2008]
- survey of polymorphisms in 35 isolates of Plasmodium malariae collected from five countries in Asia and Africa reveals a low copy number of nonsynonymous mutations in five codons; Plasmodium malariae [Tanomsing 2007]
- the C-terminal Strep-tag does not affect enzyme activity or inhibition by RAB-propyl inhibitors; Enterococcus faecalis [Bourne 2014]
- transformation of murine dihydrofolate reductase cDNA by a series of nested PCRs to reproduce the amino acid coding sequence for bovine DHFR, which differs from the murine sequence by 19 amino acids. Expression of the bovine dihydrofolate reductase cDNA in bacterial cells produces a stable recombinant protein with high enzymatic activity and kinetic properties similar to those previously reported for the native protein; Mus musculus, Bos taurus [Cody 2008b]

References:
[Kraut 1987] Kraut, J.; Matthews, D.A. Dihydrofolate reductase (1987), Biol. Macromol. and Assem. (Junak, F. , McPherson, eds. ), 3, 1-71.
[Freisheim 1984] Freisheim, J.H.; Matthews, D.A. The comparative biochemistry of dihydrofolate reductase (1984), Folate Antagonists Ther. Agents (Sirotnak, F. M. , ed. ), 1, 69-131.
[Baker 1969] Baker, B.R. Tissue-specific irreversible inhibitors of dihydrofolic reductase (1969), Acc. Chem. Res., 2, 129-136.
[Chello 1972] Chello, P.L.; Cashmore, A.R.; Jacobs, S.A.; Bertino, J.R. Improved purification of tetrahydrofolate dehydrogenase from L1210 leukemia by affinity chromatography (1972), Biochim. Biophys. Acta, 268, 30-34.
[Then 1979] Then, R.L. Purification of guanosine triphosphate cyclohydrolase I and dihydrofolate reductase on a dihydrofolate-Sepharose affinity column (1979), Anal. Biochem., 100, 122-128.
[Kaufman 1974] Kaufman, B.T. Methotrexate-agarose in the purification of dihydrofolate reductase (1974), Methods Enzymol., 34, 272-281.
[Gauldie 1972] Gauldie, J.; Hillicoat, B.L. Purification of tetrahydrofolate dehydrogenase by affinity chromatography (1972), Biochim. Biophys. Acta, 268, 35-40.
[Huennekens 1976] Huennekens, F.M.; Vitols, K.S.; Whiteley, J.M.; Neef, V.G. Dihydrofolate reductase (1976), Methods Cancer Res., 13, 199-225.
[Ratnam 1987] Ratnam, S.; Delcamp, T.J.; Hynes, J.B.; Freisheim, J.H. Purification and characterization of dihydrofolate reductase from soybean seedlings (1987), Arch. Biochem. Biophys., 255, 279-289.
[Reddy 1976] Reddy, V.A.; Rao, N.A. Dihydrofolate reductase from soybean seedlings. Characterization of the enzyme purified by affinity chromatography (1976), Arch. Biochem. Biophys., 174, 675-683.
[Rancourt 1990] Rancourt, S.L.; Walker, V.K. The purification of dihydrofolate reductase from Drosophila melanogaster (1990), Biochim. Biophys. Acta, 1039, 261-268.
[Gupta 1977a] Gupta, R.S.; Flintoff, W.F.; Siminovitch, L. Purification and properties of dihydrofolate reductase from methotrexate-sensitive and methotrexate-resistant Chinese hamster ovary cells (1977), Can. J. Biochem., 55, 445-452.
[Haenggi 1974] Haenggi, U.J.; Littlefield, J.W. Isolation and characterization of the multiple forms of dihydrofolate reductase from methotrexate-resistant hamster cells (1974), J. Biol. Chem., 249, 1390-1397.
[Stanley 1971] Stanley, B.G.; Neal, G.E.; Williams, D.C. Dihydrofolic reductase (5,6,7,8-tetrahydrofolate:NADP oxidoreductase, EC 1.5.1.3) (1971), Methods Enzymol., 18B, 775-779.
[Jarabak 1971] Jarabak, J.; Bachur, N.R. A soluble dihydrofolate reductase from human placenta: purification and properties (1971), Arch. Biochem. Biophys., 142, 417-425.
[Mell 1968] Mell, G.P.; Whiteley, J.M.; Huennekens, F.M. Purification of dihydrofolate reductase via amethopterin-aminoethyl starch (1968), J. Biol. Chem., 243, 6074-6075.
[Kumar 1980] Kumar, A.A.; Blankenship, D.T.; Kaufman, B.T.; Freisheim, J.H. Primary structure of chicken liver dihydrofolate reductase (1980), Biochemistry, 19, 667-678.
[Fan 1980] Fan, C.C.; Vitols, K.S.; Huennekens, F.M. Inhibition of dihydrofolate reductase by methotrexate: a new look at an old problem (1980), Adv. Enzyme Regul., 18, 41-52.
[Gauldie 1973] Gauldie, J.; Marshall, L.; Hillcoat, B.L. Purification and properties of dihydrofolate reductase from cultured mammalian cells (1973), Biochem. J., 133, 349-356.
[Nakamura 1972] Nakamura, H.; Littlefield, J.W. Purification, properties, and synthesis of dihydrofolate reductase from wild type and methotrexate-resistant hamster cells (1972), J. Biol. Chem., 247, 179-187.
[Peterson 1975] Peterson, D.L.; Gleisner, J.M.; Blakley, R.L. Bovine liver dihydrofolate reductase: purification and properties of the enzyme (1975), Biochemistry, 14, 5261-5267.
[Baumann 1975] Baumann, H.; Wilson, K.L. Dihydrofolate reductase from bovine liver. Enzymatic and structural properties (1975), Eur. J. Biochem., 60, 9-15.
[Gupta 1977b] Gupta, S.V.; Greenfield, N.J.; Poe, M.; Makulu, D.R.; Williams, M.N.; Moroson, B.A.; Bertino, J.R. Dihydrofolate reductase from a resistant subline of the L1210 lymphoma. Purification by affinity chromatography and ultraviolet difference spectrophotometric and circular dichroic studies (1977), Biochemistry, 16, 3073-3079.
[Smith 1979b] Smith, S.L.; Patrick, P.; Stone, D.; Phillips, A.W.; Burchall, J.J. Porcine liver dihydrofolate reductase. Purification, properties, and amino acid sequence (1979), J. Biol. Chem., 254, 11475-11484.
[Haber 1981] Haber, D.A.; Beverley, S.M.; Kiely, M.L.; Schimke, R.T. Properties of an altered dihydrofolate reductase encoded by amplified genes in cultured mouse fibroblasts (1981), J. Biol. Chem., 256, 9501-9510.
[Morandi 1981] Morandi, C.; Attardi, G. Isolation and characterization of dihydrofolic acid reductase from methotrexate-sensitive and -resistant human cell lines (1981), J. Biol. Chem., 256, 10169-10175.
[Johnson 1982] Johnson, S.J.; Gupta, S.V.; Stevenson, K.J.; Freisheim, J.H. Purification and characterization of dihydrofolate reductase from Walker 256 carcinosarcoma (1982), Can. J. Biochem., 60, 1132-1142.
[Delcamp 1983] Delcamp, T.J.; Susten, S.S.; Blankenship, D.T.; Freisheim, J.H. Purification and characterization of dihydrofolate reductase from methotrexate-resistant human lymphoblastoid cells (1983), Biochemistry, 22, 633-639.
[Kaufman 1966] Kaufman, B.T.; Gardiner, R.C. Studies on dihydrofolic reductase. I. Purification and properties of dihydrofolic reductase from chicken liver (1966), J. Biol. Chem., 241, 1319-1328.
[Kaufman 1976] Kaufman, B.T.; Kemerer, V.F. Purification and characterization of beef liver dihydrofolate reductase (1976), Arch. Biochem. Biophys., 172, 289-300.
[Fan 1997] Fan, Y.X.; Wang, B.; Jing, G.Z. Soluble expression in Escherichia coli, one-step purification, and characterization of Chinese hamster dihydrofolate reductase (1997), Protein Expr. Purif., 9, 246-252.
[Delves 1993] Delves, C.J.; Ballantine, S.P.; Tansik, R.L.; Baccanari, D.P.; Stammers, D.K. Refolding of recombinant Pneumocystis carinii dihydrofolate reductase and characterization of the enzyme (1993), Protein Expr. Purif., 4, 16-23.
[Ortenberg 2000] Ortenberg, R.; Rozenblatt-Rosen, O.; Mevarech, M. The extremely halophilic archaeon Haloferax volcanii has two very different dihydrofolate reductases (2000), Mol. Microbiol., 35, 1493-1505.
[Cinquina 2000] Cinquina, C.C.; Grogan, E.; Sun, R.; Lin, S.F.; Beardsley, G.P.; Miller, G. Dihydrofolate reductase from Kaposi's sarcoma-associated herpesvirus (2000), Virology, 268, 201-217.
[Cella 1993] Cella, R.; Parisi, B. Dihydrofolate reductase and thymidylate synthase in plants: An open problem (1993), Physiol. Plant., 88, 509-521.
[Walker 2000] Walker, V.K.; Tyshenko, M.G.; Kuiper, M.J.; Dargar, R.V.; Yuhas, D.A.; Cruickshank, P.A.; Chaguturu, R. Tobacco budworm dihydrofolate reductase is a promising target for insecticide discovery (2000), Eur. J. Biochem., 267, 394-402.
[Nare 1997] Nare, B.; Hardy, L.W.; Beverley, S.M. The roles of pteridine reductase 1 and dihydrofolate reductase-thymidylate synthase in pteridine metabolism in the protozoan parasite Leishmania major (1997), J. Biol. Chem., 272, 13883-13891.
[Djaman 2007] Djaman, J.A.; Mazabraud, A.; Basco, L. Sulfadoxine-pyrimethamine susceptibilities and analysis of the dihydrofolate reductase and dihydropteroate synthase of Plasmodium falciparum isolates from Cote d'Ivoire (2007), Ann. Trop. Med. Parasitol., 101, 103-112.
[Ahmed 2006] Ahmed, A.; Das, M.K.; Dev, V.; Saifi, M.A.; Wajihullah, M.A.; Sharma, Y.D. Quadruple mutations in dihydrofolate reductase of Plasmodium falciparum isolates from Car Nicobar Island, India (2006), Antimicrob. Agents Chemother., 50, 1546-1549.
[Antikainen 2005] Antikainen, N.M.; Smiley, R.D.; Benkovic, S.J.; Hammes, G.G. Conformation coupled enzyme catalysis: single-molecule and transient kinetics investigation of dihydrofolate reductase (2005), Biochemistry, 44, 16835-16843.
[Navarro-Peran 2005] Navarro-Peran, E.; Cabezas-Herrera, J.; Hiner, A.N.; Sadunishvili, T.; Garcia-Canovas, F.; Rodriguez-Lopez, J.N. Kinetics of the inhibition of bovine liver dihydrofolate reductase by tea catechins: origin of slow-binding inhibition and pH studies (2005), Biochemistry, 44, 7512-7525.
[Al-Rashood 2006] Al-Rashood, S.T.; Aboldahab, I.A.; Nagi, M.N.; Abouzeid, L.A.; Abdel-Aziz, A.A.; Abdel-Hamide, S.G.; Youssef, K.M.; Al-Obaid, A.M.; El-Subbagh, H.I. Synthesis, dihydrofolate reductase inhibition, antitumor testing, and molecular modeling study of some new 4(3H)-quinazolinone analogs (2006), Bioorg. Med. Chem., 14, 8608-8621.
[Redecke 2007] Redecke, L.; Brehm, M.A.; Bredehorst, R. Cloning and characterization of dihydrofolate reductase from a facultative alkaliphilic and halotolerant bacillus strain (2007), Extremophiles, 11, 75-83.
[Svensson 2006] Svensson, A.K.; Zitzewitz, J.A.; Matthews, C.R.; Smith, V.F. The relationship between chain connectivity and domain stability in the equilibrium and kinetic folding mechanisms of dihydrofolate reductase from E.coli (2006), Protein Eng. Des. Sel., 19, 175-185.
[Xu 2007] Xu, X.; Gammon, M.D.; Wetmur, J.G.; Rao, M.; Gaudet, M.M.; Teitelbaum, S.L.; Britton, J.A.; Neugut, A.I.; Santella, R.M.; Chen, J. A functional 19-base pair deletion polymorphism of dihydrofolate reductase (DHFR) and risk of breast cancer in multivitamin users (2007), Am. J. Clin. Nutr., 85, 1098-1102.
[Parle-McDermott 2007] Parle-McDermott, A.; Pangilinan, F.; Mills, J.L.; Kirke, P.N.; Gibney, E.R.; Troendle, J.; OLeary, V.B.; Molloy, A.M.; Conley, M.; Scott, J.M.; Brody, L.C. The 19-bp deletion polymorphism in intron-1 of dihydrofolate reductase (DHFR) may decrease rather than increase risk for Spina bifida in the Irish population (2007), Am. J. Med. Genet. A, 143A, 1174-1180.
[Seujange 2008] Seujange, Y.; Eiam-Ong, S.; Tirawatnapong, T.; Eiam-Ong, S. Role of angiotensin II on dihydrofolate reductase, GTP-cyclohydrolase 1 and nitric oxide synthase expressions in renal ischemia-reperfusion (2008), Am. J. Nephrol., 28, 692-700.
[Juliano 2008] Juliano, J.J.; Trottman, P.; Mwapasa, V.; Meshnick, S.R. Detection of the dihydrofolate reductase-164L mutation in Plasmodium falciparum infections from Malawi by heteroduplex tracking assay (2008), Am. J. Trop. Med. Hyg., 78, 892-894.
[Tanomsing 2007] Tanomsing, N.; Imwong, M.; Pukrittayakamee, S.; Chotivanich, K.; Looareesuwan, S.; Mayxay, M.; Dolecek, C.; Hien, T.T.; do Rosario, V.E.; Arez, A.P.; Michon, P.; Snounou, G.; White, N.J.; Day, N.P. Genetic analysis of the dihydrofolate reductase-thymidylate synthase gene from geographically diverse isolates of Plasmodium malariae (2007), Antimicrob. Agents Chemother., 51, 3523-3530.
[Dasgupta 2008] Dasgupta, T.; Anderson, K.S. Probing the role of parasite-specific, distant structural regions on communication and catalysis in the bifunctional thymidylate synthase-dihydrofolate reductase from Plasmodium falciparum (2008), Biochemistry, 47, 1336-1345.
[Feng 2008] Feng, J.; Goswami, S.; Howell, E.E. R67, the other dihydrofolate reductase: rational design of an alternate active site configuration (2008), Biochemistry, 47, 555-565.
[Dulucq 2008] Dulucq, S.; St-Onge, G.; Gagne, V.; Ansari, M.; Sinnett, D.; Labuda, D.; Moghrabi, A.; Krajinovic, M. DNA variants in the dihydrofolate reductase gene and outcome in childhood ALL (2008), Blood, 111, 3692-3700.
[Sun 2007] Sun, S.; Gui, Y.; Wang, Y.; Qian, L.; Jiang, Q.; Liu, D.; Song, H. Effect of dihydrofolate reductase gene knock-down on the expression of heart and neural crest derivatives expressed transcript 2 in zebrafish cardiac development (2007), Chin. Med. J., 120, 1166-1171.
[Prajapati 2007] Prajapati, S.K.; Joshi, H.; Valecha, N.; Reetha, A.M.; Eapen, A.; Kumar, A.; Das, M.K.; Yadav, R.S.; Rizvi, M.A.; Dash, A.P. Allelic polymorphism in the Plasmodium vivax dihydrofolate reductase gene among Indian field isolates (2007), Clin. Microbiol. Infect., 13, 331-334.
[Kao 2008] Kao, T.T.; Wang, K.C.; Chang, W.N.; Lin, C.Y.; Chen, B.H.; Wu, H.L.; Shi, G.Y.; Tsai, J.N.; Fu, T.F. Characterization and comparative studies of zebrafish and human recombinant dihydrofolate reductases-inhibition by folic acid and polyphenols (2008), Drug Metab. Dispos., 36, 508-516.
[Stanislawska-Sachadyn 2008] Stanislawska-Sachadyn, A.; Brown, K.S.; Mitchell, L.E.; Woodside, J.V.; Young, I.S.; Scott, J.M.; Murray, L.; Boreham, C.A.; McNulty, H.; Strain, J.J.; Whitehead, A.S. An insertion/deletion polymorphism of the dihydrofolate reductase (DHFR) gene is associated with serum and red blood cell folate concentrations in women (2008), Hum. Genet., 123, 289-295.
[Kamchonwongpaisan 2007] Kamchonwongpaisan, S.; Vanichtanankul, J.; Taweechai, S.; Chitnumsub, P.; Yuthavong, Y. The role of tryptophan-48 in catalysis and binding of inhibitors of Plasmodium falciparum dihydrofolate reductase (2007), Int. J. Parasitol., 37, 787-793.
[Takahashi 2007] Takahashi, H.; Arai, M.; Takenawa, T.; Sota, H.; Xie, Q.H.; Iwakura, M. Stabilization of hyperactive dihydrofolate reductase by cyanocysteine-mediated backbone cyclization (2007), J. Biol. Chem., 282, 9420-9429.
[Fossati 2008] Fossati, E.; Volpato, J.P.; Poulin, L.; Guerrero, V.; Dugas, D.A.; Pelletier, J.N. 2-tier bacterial and in vitro selection of active and methotrexate-resistant variants of human dihydrofolate reductase (2008), J. Biomol. Screen., 13, 504-514.
[Guijon 2007] Guijon, F.B.; Greulich-Bode, K.; Paraskevas, M.; Baker, P.; Mai, S. Premalignant cervical lesions are characterized by dihydrofolate reductase gene amplification and c-Myc overexpression: possible biomarkers (2007), J. Low. Genit. Tract. Dis., 11, 265-272.
[Gangjee 2008a] Gangjee, A.; Jain, H.D.; Queener, S.F.; Kisliuk, R.L. The effect of 5-alkyl modification on the biological activity of pyrrolo[2,3-d]pyrimidine containing classical and nonclassical antifolates as inhibitors of dihydrofolate reductase and as antitumor and/or antiopportunistic infection agents (2008), J. Med. Chem., 51, 4589-4600.
[Volpato 2007] Volpato, J.P.; Fossati, E.; Pelletier, J.N. Increasing methotrexate resistance by combination of active-site mutations in human dihydrofolate reductase (2007), J. Mol. Biol., 373, 599-611.
[Sandefur 2007] Sandefur, C.I.; Wooden, J.M.; Quaye, I.K.; Sirawaraporn, W.; Sibley, C.H. Pyrimethamine-resistant dihydrofolate reductase enzymes of Plasmodium falciparum are not enzymatically compromised in vitro (2007), Mol. Biochem. Parasitol., 154, 1-5.
[Sienkiewicz 2008] Sienkiewicz, N.; Jaros?awski, S.; Wyllie, S.; Fairlamb, A.H. Chemical and genetic validation of dihydrofolate reductase-thymidylate synthase as a drug target in African trypanosomes (2008), Mol. Microbiol., 69, 520-533.
[Cody 2008b] Cody, V.; Mao, Q.; Queener, S.F. Recombinant bovine dihydrofolate reductase produced by mutagenesis and nested PCR of murine dihydrofolate reductase cDNA (2008), Protein Expr. Purif., 62, 104-110.
[Aboge 2008] Aboge, G.O.; Jia, H.; Terkawi, M.A.; Goo, Y.K.; Nishikawa, Y.; Sunaga, F.; Namikawa, K.; Tsuji, N.; Igarashi, I.; Suzuki, H.; Fujisaki, K.; Xuan, X. Cloning, expression and characterization of Babesia gibsoni dihydrofolate reductase-thymidylate synthase: inhibitory effect of antifolates on its catalytic activity and the parasite proliferation (2008), Antimicrob. Agents Chemother., 52, 4072-4080.
[McGuire 2009] McGuire, J.J.; Haile, W.H. Metabolism-blocked antifolates as potential anti-rheumatoid arthritis agents: 4-amino-4-deoxy-5,8,10-trideazapteroyl-D,L-4-methyleneglutamic acid (CH-1504) and its analogs (2009), Biochem. Pharmacol., 77, 1161-1172.
[Izbicka 2009] Izbicka, E.; Diaz, A.; Streeper, R.; Wick, M.; Campos, D.; Steffen, R.; Saunders, M. Distinct mechanistic activity profile of pralatrexate in comparison to other antifolates in in vitro and in vivo models of human cancers (2009), Cancer Chemother. Pharmacol., 64, 993-999.
[Leclerc 2010] Leclerc, G.J.; Mou, C.; Leclerc, G.M.; Mian, A.M.; Barredo, J.C. Histone deacetylase inhibitors induce FPGS mRNA expression and intracellular accumulation of long-chain methotrexate polyglutamates in childhood acute lymphoblastic leukemia: implications for combination therapy (2010), Leukemia, 24, 552-562.
[Sanchez-del-Campo 2009] Sanchez-del-Campo, L.; Tarraga, A.; Montenegro, M.F.; Cabezas-Herrera, J.; Rodriguez-Lopez, J.N. Melanoma activation of 3-o-(3,4,5-trimethoxybenzoyl)-(-)-epicatechin to a potent irreversible inhibitor of dihydrofolate reductase (2009), Mol. Pharm., 6, 883-894.
[Bag 2010] Bag, S.; Tawari, N.R.; Degani, M.S.; Queener, S.F. Design, synthesis, biological evaluation and computational investigation of novel inhibitors of dihydrofolate reductase of opportunistic pathogens (2010), Bioorg. Med. Chem., 18, 3187-3197.
[Gangjee 2010] Gangjee, A.; Jain, H.D.; Phan, J.; Guo, X.; Queener, S.F.; Kisliuk, R.L. 2,4-Diamino-5-methyl-6-substituted arylthio-furo[2,3-d]pyrimidines as novel classical and nonclassical antifolates as potential dual thymidylate synthase and dihydrofolate reductase inhibitors (2010), Bioorg. Med. Chem., 18, 953-961.
[Sun 2011] Sun, S.; Gui, Y.; Jiang, Q.; Song, H. Dihydrofolate reductase is required for the development of heart and outflow tract in zebrafish (2011), Acta Biochim. Biophys. Sin., 43, 957-969.
[Wang 2012] Wang, W.; Gao, J.; Wang, J.; Liu, C.; Meng, Y. Cloning, expression and enzymatic properties analysis of dihydrofolate reductase gene from the silkworm, Bombyx mori (2012), Mol. Biol. Rep., 39, 10285-10291.
[Sharma 2013] Sharma, H.; Landau, M.; Vargo, M.; Spasov, K.; Anderson, K. First three-dimensional structure of Toxoplasma gondii thymidylate synthase-dihydrofolate reductase Insights for catalysis, interdomain interactions, and substrate channeling (2013), Biochemistry, 52, 7305-7317 .
[Bourne 2014] Bourne, C.; Wakeham, N.; Webb, N.; Nammalwar, B.; Bunce, R.; Berlin, K.; Barrow, W. The structure and competitive substrate inhibition of dihydrofolate reductase from Enterococcus faecalis reveal restrictions to cofactor docking (2014), Biochemistry, 53, 1228-1238 .
[Hughes 2015] Hughes, L.; Carton, R.; Minguzzi, S.; McEntee, G.; Deinum, E.E.; OConnell, M.J.; Parle-McDermott, A. An active second dihydrofolate reductase enzyme is not a feature of rat and mouse, but they do have activity in their mitochondria (2015), FEBS Lett., 589, 1855-1862 .
[Gibson 2016] Gibson, M.W.; Dewar, S.; Ong, H.B.; Sienkiewicz, N.; Fairlamb, A.H. Trypanosoma brucei DHFR-TS revisited characterisation of a bifunctional and highly unstable recombinant dihydrofolate reductase-thymidylate synthase (2016), PLoS Negl. Trop. Dis., 10, e0004714 .
[Lim 2014] Lim, S.I.; Mizuta, Y.; Takasu, A.; Kim, Y.H.; Kwon, I. Site-specific bioconjugation of a murine dihydrofolate reductase enzyme by copper(I)-catalyzed azide-alkyne cycloaddition with retained activity (2014), PLoS ONE, 9, e98403 .
[Liu 2014] Liu, C.T.; Francis, K.; Layfield, J.P.; Huang, X.; Hammes-Schiffer, S.; Kohen, A.; Benkovic, S.J. Escherichia coli dihydrofolate reductase catalyzed proton and hydride transfers temporal order and the roles of Asp27 and Tyr100 (2014), Proc. Natl. Acad. Sci. USA, 111, 18231-18236 .
[Guo 2013] Guo, J.; Loveridge, E.J.; Luk, L.Y.; Allemann, R.K. Effect of dimerization on dihydrofolate reductase catalysis (2013), Biochemistry, 52, 3881-3887 .
[Corral 2018] Corral, M.; Haywood, J.; Stehl, L.; Stubbs, K.; Murcha, M.; Mylne, J. Targeting plant dihydrofolate reductase with antifolates and mechanisms for genetic resistance (2018), Plant J., 95, 727-742 .
[Rodrigues 2019] Rodrigues, J.V.; Ogbunugafor, C.B.; Hartl, D.L.; Shakhnovich, E.I. Chimeric dihydrofolate reductases display properties of modularity and biophysical diversity (2019), Protein Sci., 28, 1359-1367 .